A microbial biotransformation rule
Aerobic Likelihood: Neutral
EAWAG-BBD Reaction(s):
- Acetophenone (CC(=O)c1ccccc1) + NADH + H+ + O2 => 2-Hydroxyacetophenone (OCC(=O)c1ccccc1) + NAD+ + H2O; catalysed by naphthalene 1,2-dioxygenase (EC 1.14.12.12); reference: Lee K, Gibson DT. Appl Environ Microbiol (1996) 62(9): 3101-6.
- Bisphenol A (CC(C)(c1ccc(O)cc1)c1ccc(O)cc1) + NADH + H+ + O2 => 2,2-bis(4-Hydroxyphenyl)-1-propanol (CC(CO)(c1ccc(O)cc1)c1ccc(O)cc1) + NAD+ + H2O; catalysed by bisphenol A hydroxylase A (EC 1.14.13.-); via [Phenonium ion]; reference: Spivack J, Leib TK, Lobos JH. J Biol Chem (1994) 269(10): 7323-9.
- tert-Butyl alcohol (CC(C)(C)O) + O2 + RH2 => 2-Methyl-2-hydroxy-1-propanol (CC(C)(O)CO) + H2O + R; catalysed by alkane 1-monooxygenase (EC 1.14.15.3); reference: Steffan RJ, McClay K, Vainberg S, Condee CW, Zhang D. Appl Environ Microbiol (1997) 63(11): 4216-22.
- 2-Hydroxyisobutyrate (CC(C)(O)C([O-])=O) + O2 + 2H+ + 2e- => 2,3-Dihydroxy-2-methyl propionate (CC(O)(CO)C([O-])=O) + H2O; catalysed by 2-hydroxyisobutyrate 3-monooxygenase (EC 1.14.-.-); reference: Steffan RJ, McClay K, Vainberg S, Condee CW, Zhang D. Appl Environ Microbiol (1997) 63(11): 4216-22.
- Limonene (CC(=C)C1CCC(C)=CC1) + NADPH + O2 => Perillyl alcohol (CC(=C)C1CCC(CO)=CC1) + NADP+ + OH-; catalysed by limonene 7-monooxygenase (EC 1.14.13.49); reference: Ballal NR, Bhattacharyya PK, Rangachari PN. Biochem Biophys Res Commun (1966) 23(4): 473-8.
- alpha-Pinene (CC1=CCC2CC1C2(C)C) + O2 + 2H+ + 2e- => Myrtenol (CC1(C)C2CC1C(CO)=CC2) + H2O; catalysed by alpha-pinene dehydrogenase (EC 1.14.-.-); reference: Savithiry N, Gage D, Fu W, Oriel P. Biodegradation (1998) 9(5): 337-41.
- Pivalate (CC(C)(C)C([O-])=O) + 2H2O => Dimethylmalonate (CC(C)(C([O-])=O)C([O-])=O) + 7H+ + 6e-; catalysed by no enzyme named; rule bt0001: primary Alcohol to Aldehyde; rule bt0003: Aldehyde to Carboxylate; reference: Probian C, Wulfing A, Harder J. Appl Environ Microbiol (2003) 69(3): 1866-70.
- 1,1,1-Trichloroethane (CC(Cl)(Cl)Cl) + NADH + H+ + O2 => Trichloroethanol (OCC(Cl)(Cl)Cl) + NAD+ + H2O; catalysed by soluble methane monooxygenase (EC 1.14.13.25); reference: Oldenhuis R, Vink RL, Janssen DB, Witholt B. Appl Environ Microbiol (1989) 55(11): 2819-26.
Comments:
This rule handles aliphatic methyl groups where the alpha carbon has no hydrogen atoms attached to it.
Similarities:
bt0036: aromatic Methyl --> primary Alcohol
bt0333: aliphatic Methyl [H1] --> primary Alcohol
bt0334: aliphatic Methyl [H2] --> primary Alcohol
Enzymes whose known reactions match this rule in silico (enviLink):  (EC 1.-.-.-);  (EC 1.14.-.-);  (EC 1.14.13.-); 13-deoxydaunorubicin hydroxylase (EC 1.14.13.181); tert-butyl alcohol monooxygenase (EC 1.14.13.229); 4beta-methylsterol monooxygenase (EC 1.14.13.246); methane monooxygenase (soluble) (EC 1.14.13.25); limonene 7-monooxygenase (EC 1.14.14.52); alkane 1-monooxygenase (EC 1.14.15.3).

Rule bt0332: aliphatic Methyl [H0] -> primary Alcohol.